Pathway: flavonoid biosynthesis
Organism: Humulus lupulus (European hop)

Class: Secondary metabolite biosynthesis

Member: Chalcone isomerase-like protein 1, gene CHIL1, UniProt A0A2U7XUH7, EC 5.5.1.6
  a chalcone = a flavanone.
  Location: Cytoplasm
  Function: Involved in the biosynthesis of prenylated phenolics natural products which contribute to the bitter taste of beer and display broad biological activities (Probable). Involved in anthocyanin biosynthesis (By similarity). Polyketide binding proteins (PBP) which reduces the catalytic activities of CHS_H1 and PT1L and prevents demethylxanthohumol (DMX) production, by binding to DMX and naringenin chalcone (NC) to stabilize the chalconoids ring-opened structure (PubMed:29760092).
  Evidence for the pathway: experimental (PMID:29760092)
Member: Chalcone isomerase-like protein 2, gene CHIL2, UniProt A0A2U7XUE3, EC 5.5.1.6
  a chalcone = a flavanone.
  Location: Cytoplasm
  Function: Involved in the biosynthesis of prenylated phenolics natural products which contribute to the bitter taste of beer and display broad biological activities (Probable). Involved in anthocyanin biosynthesis (By similarity). Polyketide binding proteins (PBP) which promotes the catalytic activities of CHS_H1 and PT1L and triggers demethylxanthohumol (DMX) production (PubMed:29760092).
  Evidence for the pathway: experimental (PMID:29760092)
Member: Chalcone synthase H1, gene chs_H1, UniProt Q9FEY5, EC 2.3.1.74, 2.3.1.156
  (E)-4-coumaroyl-CoA + 3 malonyl-CoA + 3 H(+) => 2',4,4',6'-tetrahydroxychalcone + 3 CO2 + 4 CoA [RHEA:11128] PMID:29760092
  3-methylbutanoyl-CoA + 3 malonyl-CoA + 3 H(+) => phlorisovalerophenone + 3 CO2 + 4 CoA [RHEA:23572] PMID:15170123
  Regulation: Stimulated by CHIL2 but inhibited by CHIL1.
  Location: Cytoplasm
  Function: Involved in the biosynthesis of prenylated phenolics natural products which contribute to the bitter taste of beer and display broad biological activities (Probable). Chalcone synthase that can use 4-coumaroyl-CoA to produce 4,2',4',6'-tetrahydroxychalcone (also termed naringenin-chalcone or chalcone) which can, under specific conditions, spontaneously isomerize into naringenin (PubMed:15170123, Ref.1). Also able to produce phlorisovalerophenone (PIVP) from 3-methylbutanoyl-CoA (isovaleryl-CoA) (PubMed:15170123).
  Evidence for the pathway: curator inference (PMID:30468448)
Member: Chalcone synthase H2, gene chs_H1-132, UniProt A0AMG8, EC 2.3.1.74
  (E)-4-coumaroyl-CoA + 3 malonyl-CoA + 3 H(+) = 2',4,4',6'-tetrahydroxychalcone + 3 CO2 + 4 CoA [RHEA:11128]
  Location: Cytoplasm
  Evidence for the pathway: curator inference (PMID:30468448)
Member: Chalcone synthase H2, gene chs_H1-1539, UniProt A0AMG7, EC 2.3.1.74
  (E)-4-coumaroyl-CoA + 3 malonyl-CoA + 3 H(+) = 2',4,4',6'-tetrahydroxychalcone + 3 CO2 + 4 CoA [RHEA:11128]
  Location: Cytoplasm
  Evidence for the pathway: curator inference (PMID:30468448)
Member: Chalcone synthase H3, gene chs_H1-211, UniProt A0AMG9, EC 2.3.1.74
  (E)-4-coumaroyl-CoA + 3 malonyl-CoA + 3 H(+) = 2',4,4',6'-tetrahydroxychalcone + 3 CO2 + 4 CoA [RHEA:11128]
  Location: Cytoplasm
  Evidence for the pathway: curator inference (PMID:30468448)
